Organism: Bos taurus
Type: enzyme
General function: Involved in voltage-gated potassium channel activity

Associated metabolites:
Potassium

Protein: KCNH8-like protein (UniProt Q5BLU6, BMDBP02644)